Quinoxalines
Homo sapiens, Comparative Toxicogenomics Database, MeSH D011810

Quinoxalines analog results in decreased expression of mRNA:
- HIF1A (PMID 11933073)

Quinoxalines analog results in decreased expression of protein:
- HIF1A (PMID 11933073)

Interactions in context:
- Quinoxalines analog binds to and results in decreased activity of CXCR2 protein (PMID 16182534)
- Quinoxalines binds to and results in increased activity of GPR119 protein (PMID 21939274)
- Quinoxalines binds to and results in increased activity of RARG protein (PMID 17076708)
